TRNA-queuosine biosynthesis in Chlamydia felis (strain Fe/C-56) (Chlamydophila felis)

Class: tRNA modification

Member: Queuine tRNA-ribosyltransferase, gene tgt (CF0419), UniProt Q254U7, EC 2.4.2.29
  7-aminomethyl-7-carbaguanine + guanosine(34) in tRNA = 7-aminomethyl-7-carbaguanosine(34) in tRNA + guanine [RHEA:24104]
  Cofactors: Zn(2+)
  Function: Catalyzes the base-exchange of a guanine (G) residue with the queuine precursor 7-aminomethyl-7-deazaguanine (PreQ1) at position 34 (anticodon wobble position) in tRNAs with GU(N) anticodons (tRNA-Asp, -Asn, -His and -Tyr). Catalysis occurs through a double-displacement mechanism. The nucleophile active site attacks the C1' of nucleotide 34 to detach the guanine base from the RNA, forming a covalent enzyme-RNA intermediate. The proton acceptor active site deprotonates the incoming PreQ1, allowing a nucleophilic attack on the C1' of the ribose to form the product. After dissociation, two additional enzymatic reactions on the tRNA convert PreQ1 to queuine (Q), resulting in the hypermodified nucleoside queuosine (7-(((4,5-cis-dihydroxy-2-cyclopenten-1-yl)amino)methyl)-7-deazaguanosine).
  Evidence for the pathway: by sequence model
